Regulatory network of OTUD5 in immune response and DNA damage repair
The Regulation and Double-Edged Roles of the Deubiquitinase OTUD5. Lin Fu, et al. Cells. 2023 Apr;12(8). PMC10136533, F2

The regulatory network of OTUD5 in immune response and DNA damage repair. (A) OTUD5 in TLR and RLR signaling. OTUD5 cleaves the K63-linked polyubiquitin chain on TRAF3, leading to its dissociation from TBK1 and the inhibition of IFN-I production. (B) OTUD5 in the cGAS-STING signaling pathway. OTUD5 deubiquitinates and stabilizes the STING protein. STING then recruits and activates TBK1, which ultimately induces IFN- I production. (C) OTUD5 in adaptive immunity. OTUD5 deubiquitinates the E3 ligase UBR5, which ultimately leads to the inhibition of IL-17A production. (D–F) OTUD5 functions in DNA damage response by regulating the FACT complex, Ku80, PDCD5 and TP53. P: phosphate; Ub: ubiquitin.

Candidate Homo sapiens genes, from OCR of the figure and alias matching: MYD88, TRAF3, TBK1, IRF3, IRF7, CGAS, UBR5, SSRP1, RORC, PDCD5, TP53, BAX
